MNXR131482: alcohol dehydrogenase

Reaction: NADH + 3-methyl-2-butenal + H(+) = prenol + NAD(+)
Mass and charge balanced.
EC numbers: 1.1.1.1 (alcohol dehydrogenase)

The same reaction in each source database:
- SABIO-RK 12747: NAD+ + Prenol = NADH + H+ + 3-Methylbut-2-enal
